Reaction: Phosphatidate (E.coli) + 50 H2O = 1,2-Diacylglycerol (E.coli) + 50 phosphate
Not balanced or not checked.
Compounds:
- Phosphatidate (E.coli) (MNXM729315; biggM:pa_EC)
- H2O (WATER; mnx:WATER), H2O, charge 0, SMILES [H]O[H]
- 1,2-Diacylglycerol (E.coli) (MNXM90584; biggM:12dgr_EC)
- phosphate (MNXM9; chebi:43474), HO4P, charge -2, SMILES [H]OP(=O)([O-])[O-]

The same reaction in each source database:
- BiGG: Phosphate + 0.02 1,2-Diacylglycerol  (E.coli) = H2O H2O + 0.02 Phosphatidate  (E.coli)

Names: Phosphatidate phosphatase

Source identifiers: BiGG PAPA_EC
MetaNetX MNXR143264
